MNXR206394: reaction in the MetaNetX namespace

Reaction: (9Z)-hexadecenoate + 2 H(+) + 2-(9Z-hexadecenoyl)-sn-glycero-3-phospho-(1'-sn-glycerol) = PG(16:1(9Z)/16:1(9Z)) + H2O
Mass and charge balanced.
Compounds:
- (9Z)-hexadecenoate (MNXM1107900; chebi:32372), C16H29O2, charge -1, SMILES CCCCCC/C=C\CCCCCCCC(=O)[O-]
- H(+) (MNXM1; mnx:PROTON), H, charge 1, SMILES [H+]
- 2-(9Z-hexadecenoyl)-sn-glycero-3-phospho-(1'-sn-glycerol) (MNXM473826; slm:000046403), C22H42O9P, charge -1, SMILES CCCCCC/C=C\CCCCCCCC(=O)O[C@H](CO)COP(=O)([O-])OC[C@@H](O)CO
- PG(16:1(9Z)/16:1(9Z)) (MNXM73693; chebi:137325), C38H71O10P, charge 0, SMILES CCCCCC/C=C\CCCCCCCC(=O)OC[C@H](COP(=O)(O)OC[C@@H](O)CO)OC(=O)CCCCCCC/C=C\CCCCCC
- H2O (WATER; mnx:WATER), H2O, charge 0, SMILES [H]O[H]

The same reaction in each source database:
- VMH PLIPA1G161: Water + Phosphatidylglycerol (dihexadec-9-enoyl, n-C16:1) => h + Hexadecenoate (n-C16:1) + 2-Acyl-sn-glycero-3-phosphoglycerol (n-C16:1)
